RRP1 (ribosomal RNA processing 1 homolog (S. cerevisiae))
Signalling relations curated in SPIKE. Organism: Homo sapiens.

Upstream: MYC activates (+) RRP1 by transcription regulation. MYC putative target genes [Zeller 2006, PMID 17093053]
Interacts with: PDCD4 (Y2H) [PMID 12054647]; NUDT3 (Y2H) [PMID 16169070]; TUBB4B (Y2H) [PMID 16169070]; XRCC6 (Y2H) [PMID 16169070]; PFDN1 (Y2H) [PMID 16169070]; BRD7 (Y2H) [PMID 16169070]; ATP5MF (Y2H) [PMID 16169070]; RPA2 (Y2H) [PMID 16169070]; PTN (Y2H) [PMID 16169070]; SAT1 (Y2H) [PMID 16169070]; NUDT21 (Y2H) [PMID 16169070]; EEF1A1 (Y2H) [PMID 16169070]